Possible Homo sapiens genes, matched automatically to the figure's text: TUBA1A, E2F1, GABARAP, ENO1, PFKP, TIGAR, GPD2, LDHD, PGAM1, HK3, XRCC6, NQO1, TP53, TOMM40, TOMM70, MAPK3, NOX4, AOX1, STAT3, NDUFB9, NDUFB1, BPGM, GPD1L, BST1, GAPDH, GPI, LDHA, PKM, ATP5MC1, NAMPT, SIRT6, MLYCD, IDH2, SIRT3, SDHC, PPARA, PPARG, H6PD, PCK1, SDHD, NDUFA9, ATG2B, ATG4D, SIRT1, ACADL, PARP12, PARP9, CPS1, PARP16, SIRT7, PARP2, PARP14, PARP6, PARP1, OGG1, NAPRT, NADK2, PARP11, PARP10, BCL2L11, STK11, DDIT3, MAPK12, FOXK2, TIMM44, GLS, PFKM, ADPGK, CD38, SIRT4

Caption: Differentially expressed genes (p < 0.05) are shown. Color coding indicates log2 fold change with gradients of blue illustrating downregulation and gradients of red illustrating upregulation in the previously stated comparisons. Biological processes have been grouped and the lines connect genes that are biologically related to each other. The bolded gray circle around the gene name in obesity or aging means FDR < 0.05. For the genes in the middle of the Venn diagram bolding on the left side means significance in obesity, whereas right side means significance in aging. A heatmap of the significantly differentially expressed genes been attached below the Venn diagram
Paper: The effect of obesity and aging on NAD+/Sirtuin metabolism transcription and DNA methylation in subcutaneous adipose tissue of monozygotic twin pairs discordant for BMI. Helena A. K. Lapatto, et al. Int J Obes (Lond). 2026 Jan 5;50(4). PMC13056538, F1
Pathway figure: Venn diagram of differentially expressed NAD+/SIRT pathway genes of the heavier versus leaner co-twins and the older versus the younger twin pairs comparisons
